Organism: Homo sapiens
Source: DisGeNet, disease

Members (6):
- KRT71, KRT74, LIPH, LPAR6, RPL21, SNRPE

Category: Hypotrichosis